MNXR131487: alcohol dehydrogenase

Reaction: NADH (MNXM10) + (E)-cinnamaldehyde (MNXM1364446) + H(+) (MNXM1) = cinnamyl alcohol (MNXM1371657) + NAD(+) (MNXM8)
Mass and charge balanced.
Compounds:
- NADH (MNXM10; chebi:57945), C21H27N7O14P2, charge -2, SMILES NC(=O)C1=CN([C@@H]2O[C@H](COP(=O)([O-])OP(=O)([O-])OC[C@H]3O[C@@H](N4C=NC5=C4N=CN=C5N)[C@H](O)[C@@H]3O)[C@@H](O)[C@H]2O)C=CC1
- (E)-cinnamaldehyde (MNXM1364446; chebi:16731), C9H8O, charge 0, SMILES O=C/C=C/C1=CC=CC=C1
- H(+) (MNXM1; mnx:PROTON), H, charge 1, SMILES [H+]
- cinnamyl alcohol (MNXM1371657; chebi:17177), C9H10O, charge 0, SMILES OCC=CC1=CC=CC=C1
- NAD(+) (MNXM8; chebi:57540), C21H26N7O14P2, charge -1, SMILES NC(=O)C1=CC=C[N+]([C@@H]2O[C@H](COP(=O)([O-])OP(=O)([O-])OC[C@H]3O[C@@H](N4C=NC5=C4N=CN=C5N)[C@H](O)[C@@H]3O)[C@@H](O)[C@H]2O)=C1
EC numbers: 1.1.1.1 (alcohol dehydrogenase)

The same reaction in each source database:
- SABIO-RK 12752: NAD+ + Cinnamyl alcohol = NADH + H+ + Cinnamaldehyde
